Relations of Homo sapiens POU4F1 in Comparative Toxicogenomics Database, through Pathway Commons
Gene-to-gene relations here were derived automatically, often by joining two papers through a shared chemical. They need not mean that one gene acts on the other.

POU4F1 has its expression controlled by NOG [PMID 27188386].
POU4F1 is affected by 2-palmitoylglycerol [PMID 37199045]; Arsenic [PMID 24525453]; Arsenic Trioxide [PMID 20458559]; CGP 52608 [PMID 28238834]; Delta(9)-tetrahydrocannabinol [PMID 18454173]; N(alpha)-methyl-L-tryptophan [PMID 31054353]; aflatoxin B1 [PMID 27153756]; antimycin A [PMID 33512557]; azoxystrobin [PMID 33512557]; benzo[a]pyrene [PMID 20106945, 21632981, 27901495]; bis(2-ethylhexyl) phthalate [PMID 31163220]; bisphenol A [PMID 25181051, 33670352]; carbamazepine [PMID 25979313]; cyclosporin A [PMID 20106945, 25562108]; deguelin [PMID 33512557]; dorsomorphin [PMID 27188386]; leflunomide [PMID 28988120]; mercury dibromide [PMID 26272509, 27188386]; methotrexate [PMID 24449571]; methylmercury chloride [PMID 28001369]; p-chloromercuribenzoic acid [PMID 26272509, 27188386]; picoxystrobin [PMID 33512557]; rotenone [PMID 33512557, 36586010]; silicon dioxide [PMID 23806026]; sodium arsenite [PMID 29301061].
POU4F1 is affected by trichostatin A [PMID 24935251]; triclosan [PMID 30510588]; urethane [PMID 28818685]; valproic acid [PMID 19101580, 23179753, 24383497, 25192806, 25979313, 26272509 and 3 more]; vorinostat [PMID 26272509].
POU4F1 is in a complex with RORA.